Isopentenyl diphosphate biosynthesis via DXP pathway in Nocardioides sp. (strain ATCC BAA-499 / JS614)

Class: Isoprenoid biosynthesis

Sub-pathway: isopentenyl diphosphate from 1-deoxy-D-xylulose 5-phosphate
Step 3 of 6: 4-diphosphocytidyl-2-C-methyl-D-erythritol kinase, gene ispE (Noca_3855), UniProt A1SNG8, EC 2.7.1.148
  4-CDP-2-C-methyl-D-erythritol + ATP = 4-CDP-2-C-methyl-D-erythritol 2-phosphate + ADP + H(+) [RHEA:18437]
  Function: Catalyzes the phosphorylation of the position 2 hydroxy group of 4-diphosphocytidyl-2C-methyl-D-erythritol.
  Evidence for the pathway: by sequence model
Step 4 of 6: 2-C-methyl-D-erythritol 2,4-cyclodiphosphate synthase, gene ispF (Noca_4024), UniProt A1SNY6, EC 4.6.1.12
  4-CDP-2-C-methyl-D-erythritol 2-phosphate = 2-C-methyl-D-erythritol 2,4-cyclic diphosphate + CMP [RHEA:23864]
  Cofactors: a divalent metal cation
  Function: Involved in the biosynthesis of isopentenyl diphosphate (IPP) and dimethylallyl diphosphate (DMAPP), two major building blocks of isoprenoid compounds. Catalyzes the conversion of 4-diphosphocytidyl-2-C-methyl-D-erythritol 2-phosphate (CDP-ME2P) to 2-C-methyl-D-erythritol 2,4-cyclodiphosphate (ME-CPP) with a corresponding release of cytidine 5-monophosphate (CMP).
  Evidence for the pathway: by sequence model
